SOX9 (Homo sapiens): relations recorded in PhosphoSitePlus

SOX9 has its phosphorylation controlled by ADCK5 [PMID 10805756, 11120880, 15889150, 19470758, 20039424, 21818404 and 5 more]; GSK3B [PMID 24782546, 27251275, 27566146, 27625374]; MAPK14 [PMID 24782546, 27929080]; PRKACA [PMID 10805756, 11120880, 15889150, 19470758, 20039424, 21818404 and 5 more]; ROCK1 [PMID 10805756, 11120880, 15889150, 19470758, 20039424, 21818404 and 5 more].